Organism: Mus musculus
Source: TRRUST v2
Content: regulatory links found by sentence-based text mining and checked by hand

Targets, direction not stated (4):
- Arx (aristaless related homeobox): PMID 18778483
- Hes1 (hes family bHLH transcription factor 1): PMID 18778483
- Nkx2-2 (NK2 homeobox 2): PMID 18778483
- Nkx6-1 (NK6 homeobox 1): PMID 18778483

Transcription factor: Tle2 (transducin-like enhancer of split 2)
